AVO1 Scer binds PI(4,5)P2 targeting TORC2 to the PM
GO-CAM causal activity model. Organism: Saccharomyces cerevisiae S288C.
Gene products: AVO1

Activities:
1. phosphatidylinositol-4,5-bisphosphate binding, enabled by AVO1 [direct assay: PMID 19144819]